starch degradation (BRENDA pathway; reactions matched in BKMS-react)

- cyclomaltodextrin glucanotransferase (EC 2.4.1.19); cyclomaltodextrinase (EC 3.2.1.54): cyclomaltodextrin + H2O = linear maltodextrin
   note: natural substrates
   ids: KEGG R03122,R06160; MetaCyc 2.4.1.19-RXN,CYCLOMALTODEXTRINASE-RXN,RXN-12181; SABIO-RK 13624; BRENDA BR16009,BS372798,BS377790,BS389790,BS408388
-  (EC 3.2.1); alpha-amylase (EC 3.2.1.1) [Homo sapiens AMY1A, AMY1B, AMY1C, AMY2B, AMY2A; Mus musculus Amy2a5, Amy1; Escherichia coli K-12 malS, amyA; Arabidopsis thaliana AMY1, AMY2, AMY3; Bacillus subtilis subsp. subtilis str. 168 amyE]; glucan 1,4-alpha-maltotriohydrolase (EC 3.2.1.116); pullulanase (EC 3.2.1.41) [Bacillus subtilis subsp. subtilis str. 168 amyX]: 3 starch + 2 H2O = 3 malto-oligosaccharides + D-glucose + maltose
   note: In this reaction |FRAME: Starch| is hydrolyzed to a mixture of maltodextrins (|FRAME: Maltodextrins|), |FRAME: MALTOSE| and |FRAME: D-Glucose| in the extracellular space.  Stoichiometric coefficients are undetermined.; natural substrates
   ids: MetaCyc RXN-12190; BRENDA BS380764,BS401912,BS401913
- alpha-amylase (EC 3.2.1.1) [Homo sapiens AMY1A, AMY1B, AMY1C, AMY2B, AMY2A; Mus musculus Amy2a5, Amy1; Escherichia coli K-12 malS, amyA; Arabidopsis thaliana AMY1, AMY2, AMY3; Bacillus subtilis subsp. subtilis str. 168 amyE]: 2 starch + H2O = 2 malto-oligosaccharides + maltose
   note: natural substrates, generic, polymer
   ids: BRENDA BS380765
- glycogen phosphorylase (EC 2.4.1.1) [Homo sapiens PYGB, PYGL, PYGM; Mus musculus Pygb, Pygl, Pygm; Saccharomyces cerevisiae S288C GPH1; Escherichia coli K-12 glgP, malP; Arabidopsis thaliana PHS1, PHS2; Bacillus subtilis subsp. subtilis str. 168 glgP]: (maltodextrin)n-1 + alpha-D-glucose 1-phosphate = (maltodextrin)n + phosphate
   note: natural substrates, generic, polymer
   ids: BRENDA BS370354
- 4-alpha-glucanotransferase (EC 2.4.1.25) [Homo sapiens AGL; Saccharomyces cerevisiae S288C GDB1; Escherichia coli K-12 malQ; Arabidopsis thaliana DPE1, DPE2]: maltodextrin + maltose = maltooligosaccharides + alpha-D-glucose
   note: natural substrates, generic, polymer
   ids: BRENDA BS434689
- maltose epimerase (EC 5.1.3.21); Aldose 1-epimerase (EC 5.1.3.3) [Homo sapiens GALM; Mus musculus Galm; Saccharomyces cerevisiae S288C GAL10; Escherichia coli K-12 galM; Bacillus subtilis subsp. subtilis str. 168 galM]; no enzyme assigned: alpha-D-glucose = beta-D-glucose
   note: natural substrates
   ids: KEGG R01602; MetaCyc ALDOSE-1-EPIMERASE-RXN,RXN-14352,RXN0-7077,TRANS-RXN0-574,TRANS-RXN66-1155; SABIO-RK 1750; BRENDA BR197
Gene names in square brackets are Swiss-Prot proteins with that EC number.